MNXR160316: Omega-6 desaturase (18:2(9Z,12Z)/22:6(4Z,7Z,10Z,13Z,16Z,19Z)) (PC sn-1)

Reaction: Phosphatidylcholine(18:1(9Z)/22:6(4Z,7Z,10Z,13Z,16Z,19Z)) + 2 NADH + 2 Ferricytochrome b5 + O2 = Phosphatidylcholine(18:2(9Z,12Z)/22:6(4Z,7Z,10Z,13Z,16Z,19Z)) + 2 Ferrocytochrome b5 + 2 NAD(+) + 2 H2O
Not balanced or not checked.
Compounds:
- Phosphatidylcholine(18:1(9Z)/22:6(4Z,7Z,10Z,13Z,16Z,19Z)) (MNXM1093775; biggM:pc1819Z226n3)
- NADH (MNXM10; chebi:57945), C21H27N7O14P2, charge -2, SMILES NC(=O)C1=CN([C@@H]2O[C@H](COP(=O)([O-])OP(=O)([O-])OC[C@H]3O[C@@H](N4C=NC5=C4N=CN=C5N)[C@H](O)[C@@H]3O)[C@@H](O)[C@H]2O)C=CC1
- Ferricytochrome b5 (MNXM726596; biggM:ficytb5)
- O2 (MNXM735438; chebi:15379), O2, charge 0, SMILES O=O
- Phosphatidylcholine(18:2(9Z,12Z)/22:6(4Z,7Z,10Z,13Z,16Z,19Z)) (MNXM1093791; biggM:pc182n6226n3)
- Ferrocytochrome b5 (MNXM726614; biggM:focytb5)
- NAD(+) (MNXM8; chebi:57540), C21H26N7O14P2, charge -1, SMILES NC(=O)C1=CC=C[N+]([C@@H]2O[C@H](COP(=O)([O-])OP(=O)([O-])OC[C@H]3O[C@@H](N4C=NC5=C4N=CN=C5N)[C@H](O)[C@@H]3O)[C@@H](O)[C@H]2O)=C1
- H2O (WATER; mnx:WATER), H2O, charge 0, SMILES [H]O[H]

The same reaction in each source database:
- BiGG PCD12DS_LNA_DHA_sn1_c (Omega-6 desaturase (18:2(9Z,12Z)/22:6(4Z,7Z,10Z,13Z,16Z,19Z)) (PC sn-1)): 2 H2O H2O + 2 Nicotinamide adenine dinucleotide + 2 Ferrocytochrome b5 + Phosphatidylcholine(18:2(9Z,12Z)/22:6(4Z,7Z,10Z,13Z,16Z,19Z)) = 2 Nicotinamide adenine dinucleotide - reduced + O2 O2 + 2 Ferricytochrome b5 + Phosphatidylcholine(18:1(9Z)/22:6(4Z,7Z,10Z,13Z,16Z,19Z))
